Regulon: Purine regulon
Organism: Bacillus amyloliquefaciens FZB42
Source: RegPrecise 3
Regulator type: RNA regulatory element
Size: 17 genes in 5 operons
Method: comparative genomics reconstruction; positions are relative to the first gene's start codon
Biological process: Purine metabolism
Effector: Adenine; Guanine
Regulator family: RF00167
Regulog: Purine - Bacillales

Regulated operons:
Operon pbuG
  Element: AGAAATCAAATATGC... at -233 (score 82.3)
  pbuG (RBAM_006790): Hypoxanthine/guanine permease PbuG
Operon pbuE
  Element: CACAACCGAATATTG... at -155 (score 60.6)
  pbuE (RBAM_006160): Purine base efflux pump
Operon nupG
  Element: TCATGTAATATCGTT... at -239 (score 68.4)
  nupG (RBAM_036140): Nucleoside permease NupG
Operon purE-purK-purB-purC-purS-purQ-purL-purF-purM-purN-purH-purD
  Element: ATGAAATCAAAACAC... at -233 (score 82.5)
  purE (RBAM_006840): Phosphoribosylaminoimidazole carboxylase catalytic subunit (EC 4.1.1.21)
  purK (RBAM_006850): Phosphoribosylaminoimidazole carboxylase ATPase subunit (EC 4.1.1.21)
  purB (RBAM_006860): Adenylosuccinate lyase (EC 4.3.2.2)
  purC (RBAM_006870): Phosphoribosylaminoimidazole-succinocarboxamide synthase (EC 6.3.2.6)
  purS (RBAM_006880): Phosphoribosylformylglycinamidine synthase, PurS subunit (EC 6.3.5.3)
  purQ (RBAM_006890): Phosphoribosylformylglycinamidine synthase, glutamine amidotransferase subunit (EC 6.3.5.3)
  purL (RBAM_006900): Phosphoribosylformylglycinamidine synthase, synthetase subunit (EC 6.3.5.3)
  purF (RBAM_006910): Amidophosphoribosyltransferase (EC 2.4.2.14)
  purM (RBAM_006920): Phosphoribosylformylglycinamidine cyclo-ligase (EC 6.3.3.1)
  purN (RBAM_006930): Phosphoribosylglycinamide formyltransferase (EC 2.1.2.2)
  purH (RBAM_006940): IMP cyclohydrolase (EC 3.5.4.10) / Phosphoribosylaminoimidazolecarboxamide formyltransferase (EC 2.1.2.3)
  purD (RBAM_006950): Phosphoribosylamine--glycine ligase (EC 6.3.4.13)
Operon xpt-pbuX
  Element: TGATTAATATCATAC... at -200 (score 79.7)
  xpt (RBAM_020260): Xanthine phosphoribosyltransferase (EC 2.4.2.22)
  pbuX (RBAM_020250): Xanthine permease
